Pathway figure: Chemistry, Applications, and Synthesis Methods of Indole Derivatives: A Comprehensive Review
Paper: PMC12706576
